MNXR194011: reaction in the MetaNetX namespace

Reaction: PMF (MNXM01) [side 1] + alpha-D-Abe-(1->3)-alpha-D-Man-(1->4)-alpha-L-Rha-(1->3)-alpha-D-Gal-di-trans,octa-cis-undecaprenyl diphosphate (MNXM48370) [side 2] = PMF (MNXM01) [side 2] + alpha-D-Abe-(1->3)-alpha-D-Man-(1->4)-alpha-L-Rha-(1->3)-alpha-D-Gal-di-trans,octa-cis-undecaprenyl diphosphate (MNXM48370) [side 1]
Mass and charge balanced. Transport between compartments.
Compounds:
- PMF (MNXM01; mnx:PMF), H, charge 1, SMILES [H+]
- alpha-D-Abe-(1->3)-alpha-D-Man-(1->4)-alpha-L-Rha-(1->3)-alpha-D-Gal-di-trans,octa-cis-undecaprenyl diphosphate (MNXM48370; chebi:157673), C79H130O24P2, charge -2, SMILES CC(C)=CCC/C(C)=C/CC/C(C)=C/CC/C(C)=C\CC/C(C)=C\CC/C(C)=C\CC/C(C)=C\CC/C(C)=C\CC/C(C)=C\CC/C(C)=C\CC/C(C)=C\COP(=O)([O-])OP(=O)([O-])O[C@H]1O[C@H](CO)[C@H](O)[C@H](O[C@@H]2O[C@@H](C)[C@H](O[C@H]3O[C@H](CO)[C@@H](O)[C@H](O[C@H]4O[C@H](C)[C@H](O)C[C@H]4O)[C@@H]3O)[C@@H](O)[C@H]2O)[C@H]1O
EC numbers: 7.5.99.a

The same reaction in each source database:
- MetaCyc TRANS-RXN-431: alpha-Abe-(1->3)-alpha-D-Man-(1->4)-alpha-L-Rha-(1->3)-alpha-D-Gal-PP-Und [inside] + H+ [outside] => alpha-Abe-(1->3)-alpha-D-Man-(1->4)-alpha-L-Rha-(1->3)-alpha-D-Gal-PP-Und [outside] + H+ [inside]
